MNXR104181: N-acetylgalactosamine-4-sulfatase, lysosomal

Reaction: Chondroitin sulfate B / dermatan sulfate (IdoA2S-GalNAc4S), degradation product 1 + sulfate = Chondroitin sulfate B / dermatan sulfate (IdoA2S-GalNAc4S), free chain + H2O
Not balanced or not checked.
Compounds:
- Chondroitin sulfate B / dermatan sulfate (IdoA2S-GalNAc4S), degradation product 1 (MNXM10941; biggM:cs_b_deg1)
- sulfate (MNXM58; chebi:16189), O4S, charge -2, SMILES O=S(=O)([O-])[O-]
- Chondroitin sulfate B / dermatan sulfate (IdoA2S-GalNAc4S), free chain (MNXM8402; biggM:cs_b)
- H2O (WATER; mnx:WATER), H2O, charge 0, SMILES [H]O[H]

The same reaction in each source database:
- BiGG S4TASE3ly (N-acetylgalactosamine-4-sulfatase, lysosomal): Chondroitin sulfate B / dermatan sulfate (IdoA2S-GalNAc4S), degradation product 1 + H+ + Sulfate = Chondroitin sulfate B / dermatan sulfate (IdoA2S-GalNAc4S), free chain + H2O H2O
